MeIQx to DNA adducts
KEGG network element N01373, Homo sapiens
Type: Env factor

Definition:
MeIQx -- CYP1A2 >> NAT2 -> N-Acetoxy-MeIQx == DNA

Steps:
(1) MeIQx is converted or moved to N-Acetoxy-MeIQx by CYP1A2, then NAT2.
(2) N-Acetoxy-MeIQx forms a complex with DNA.

Perturbants:
  C19255 (MeIQx)  MeIQx

Metabolites:
  N-Acetoxy-MeIQx (C20293)
  DNA (C00039)

Genes:
  CYP1A2; cytochrome P450 family 1 subfamily A member 2 (GeneID 1544)
  NAT2; N-acetyltransferase 2 (GeneID 10)

Network maps:
  DNA adduct formation (cancer) (nt06250)

Pathways:
  Chemical carcinogenesis - DNA adducts (hsa05204)

Diseases:
  Colorectal cancer (H00020)
  Non-small cell lung cancer (H00014)
  Small cell lung cancer (H00013)
  Pancreatic cancer (H00019)

References:
  Solomon MS et al. Mutational and DNA binding specificity of the carcinogen 2-amino-3, 8-dimethylimidazo[4,5-f]quinoxaline. J Biol Chem 271:18368-74 (1996) PMID:8702479
  Nauwelaers G et al. DNA adduct formation of 4-aminobiphenyl and heterocyclic aromatic amines in human hepatocytes. Chem Res Toxicol 24:913-25 (2011) doi:10.1021/tx200091y
  Turesky RJ and Le Marchand L. Metabolism and biomarkers of heterocyclic aromatic amines in molecular epidemiology studies: lessons learned from aromatic amines. Chem Res Toxicol 24:1169-214 (2011) doi:10.1021/tx200135s
  Abid Z et al. Meat, dairy, and cancer. Am J Clin Nutr 100 Suppl 1:386S-93S (2014) doi:10.3945/ajcn.113.071597
